Nuclear and cytosolic pathways controlling nuclear Ca2+ homeostasis in cardiomyocytes
An integrated mechanism of cardiomyocyte nuclear Ca2+ signaling. Cristián Ibarra, et al. J Mol Cell Cardiol. ;75:40-48. PMC4626248, F1

Nuclear and cytosolic pathways controlling nuclear Ca2+ homeostasis in cardiomyocytes. Different pathways can lead to nuclear Ca2+ signals. Pathway 1: InsP3 is generated by PLC either in the plasma membrane or in peri/intra-nuclear compartments. Pathway 2: InsP3 can diffuse in and out of the nucleus. Pathway 3: InsP3 from cytosolic or nuclear origin triggers Ca2+ release inside and/or outside the nucleus. Pathway 4: Ca2+ triggers Ca2+ release from RyRs in the cytoplasm or in the nucleus of cardiomyocytes (nuclear RyR is present only in neonatal cardiac myocytes). Pathway 5: Ca2+ diffusion from the cytosol can also generate nuclear Ca2+ transients and vice versa.
